GMP biosynthesis in Yarrowia lipolytica (strain CLIB 122 / E 150) (Yeast) (Candida lipolytica)

Class: Purine metabolism

Sub-pathway: GMP from XMP (L-Gln route)
Step 1 of 1: GMP synthase [glutamine-hydrolyzing], gene GUA1 (YALI0B16104g), UniProt Q6CEF3, EC 6.3.5.2
  XMP + L-glutamine + ATP + H2O = GMP + L-glutamate + AMP + diphosphate + 2 H(+) [RHEA:11680]
  Cofactors: Mg(2+)
  Location: Cytoplasm, cytosol
  Function: Catalyzes the conversion of xanthine monophosphate (XMP) to GMP in the presence of glutamine and ATP through an adenyl-XMP intermediate.
  Evidence for the pathway: by similarity
